Reaction: trithionate (MNXM1871) + Acceptor (MNXM8975) + 3 H2O (WATER) = a reduced two electron carrier (MNXM36) + 3 sulfite (MNXM726339)
Not balanced or not checked.

The same reaction in each source database:
- ModelSEED: 3 H2O + Trithionate + Acceptor = 3 Sulfite + Donor-H2

Names: bisulfite reductase; HYDROGENSULFITE-REDUCTASE-RXN.c; desulfofuscidin; desulforubidin; desulfoviridin; dissimilatory sulfite reductase; dissimilatory-type sulfite reductase; hydrogensulfite reductase; trithionate:(acceptor) oxidoreductase; trithionate:acceptor oxidoreductase
EC numbers: 1.8.99.3 (Transferred entry: 1.8.99.5)
Source identifiers: ModelSEED rxn19910
MetaNetX MNXR115968
